Organism: Homo sapiens
Source: CollecTRI2
Regulator class: transcription cofactor
Content: signed links from curated resources and from text mining of abstracts (ExTRI2); counts in brackets are statements of an increase or a decrease

Activated targets (23):
- EGR1 (early growth response 1): ExTRI2, TRRUST (5 up, 0 down); PMID 23029358, 24473123
- NOTCH3 (notch receptor 3): ExTRI2 (2 up, 0 down); PMID 21890822, 19150886
- TRIM32 (tripartite motif containing 32): ExTRI2; PMID 30370525
- HES4 (hes family bHLH transcription factor 4): ExTRI2; PMID 32179552
- HES5 (hes family bHLH transcription factor 5): ExTRI2; PMID 17143565
- HES1 (hes family bHLH transcription factor 1): ExTRI2, Pavlidis2021 (7 up, 2 down); PMID 26225565, 15019995, 12370315, 11101851, 22864395, 17143565, 22529374
- TWIST1 (twist family bHLH transcription factor 1): ExTRI2 (2 up, 0 down); PMID 32180088
- NOTCH1 (notch receptor 1): ExTRI2, SIGNOR (2 up, 0 down); PMID 12370315, 22100894
- CDK2 (cyclin dependent kinase 2): ExTRI2; PMID 30370525
- TRIM13 (tripartite motif containing 13): ExTRI2; PMID 30370525
- CTNNB1 (catenin beta 1): ExTRI2 (2 up, 0 down); PMID 17875709, 24473123, 19740771
- CDH1 (cadherin 1): ExTRI2; PMID 30732857
- DTX1 (deltex E3 ubiquitin ligase 1): ExTRI2; PMID 32179552
- RUNX2 (RUNX family transcription factor 2): ExTRI2 (5 up, 0 down); PMID 23326237, 24473123
- BGLAP (bone gamma-carboxyglutamate protein): ExTRI2; PMID 23326237
- DNMT3A (DNA methyltransferase 3 alpha): ExTRI2; PMID 31660998
- BCL2 (BCL2 apoptosis regulator): ExTRI2; PMID 30370525
- EP300 (EP300 lysine acetyltransferase): ExTRI2 (2 up, 0 down); PMID 23029358, 19304754
- TRAT1 (T cell receptor associated transmembrane adaptor 1): ExTRI2; PMID 30370525
- MEF2C (myocyte enhancer factor 2C): ExTRI2 (2 up, 0 down); PMID 16510869, 24473123
- TRIM44 (TRIM family member 44): ExTRI2; PMID 30370525
- TRIM59 (tripartite motif containing 59): ExTRI2 (3 up, 0 down); PMID 30370525
- TNC (tenascin C): ExTRI2; PMID 19147558

Repressed targets (8):
- BAX (BCL2 associated X, apoptosis regulator): ExTRI2; PMID 30370525
- CCDC26 (CCDC26 long non-coding RNA): ExTRI2; PMID 11997524
- TNFRSF12A (TNF receptor superfamily member 12A): ExTRI2, TRRUST (0 up, 2 down); PMID 18503747
- TP53 (tumor protein p53): ExTRI2 (1 up, 1 down); PMID 30370525, 24473123, 19740771, 36852660
- LMX1A (LIM homeobox transcription factor 1 alpha): ExTRI2; PMID 17532192
- IFNB1 (interferon beta 1): ExTRI2; PMID 22864395
- HEY1 (hes related family bHLH transcription factor with YRPW motif 1): ExTRI2, TRRUST (1 up, 3 down); PMID 18503747, 22864395, 26033683
- CCL2 (C-C motif chemokine ligand 2): ExTRI2; PMID 18503747

Targets with no sign in the literature, given a positive sign by the database's default rules (7):
- CCND1 (cyclin D1): ExTRI2; PMID 17875709
- SPP1 (secreted phosphoprotein 1): ExTRI2; PMID 33773601
- ANKRD1 (ankyrin repeat domain 1): ExTRI2; PMID 33773601
- KRT14 (keratin 14): ExTRI2; PMID 20801121
- MYC (MYC proto-oncogene, bHLH transcription factor): ExTRI2; PMID 17875709
- DPP4 (dipeptidyl peptidase 4): ExTRI2; PMID 33773601
- HNF4A (hepatocyte nuclear factor 4 alpha): ExTRI2; PMID 17875709

Regulator: MAML1 (mastermind like transcriptional coactivator 1)
